E-cadherin signaling events
Source: NCI Pathway Interaction Database, through Pathway Commons. Organism: Homo sapiens.
Genes (3): CDH1, CTNNB1, JUP
These relations were computed from reaction records, so a cited paper may support only one of the underlying steps.

Binary relations derived from the pathway's reactions:
- Found in complexes with one another: CDH1, CTNNB1 [PMID 11113628, 14718571, 16038619, 16184169, 26701804].
- Found in complexes with one another: CDH1, JUP [PMID 11113628].